Relations between molecules in a Homo sapiens pathway from PathBank.
The pairs below are inferred automatically from reactions and complexes. Any citations are for those, not for the pair itself.

- ALOX15 catalyses a step that precedes the step catalysed by GPX1 [PMID 1662607, 2217179, 2318885, 2377602, 2501828, 6816802 and 6 more].
- ALOX5 catalyses a step that precedes the step catalysed by GPX1 [PMID 3006030, 3118366, 3164719, 6816802, 8428933, 10549853 and 3 more]; LTA4H [PMID 1897988, 2995393, 3006030, 3118366, 3164719, 6322165 and 13 more].
- PLA2G4B catalyses a step that precedes the step catalysed by ALOX12, ALOX15, ALOX15B, ALOX5.
- PTGDS catalyses a step that precedes the step catalysed by AKR1C3 [PMID 8093029].
- PTGS1 catalyses a step that precedes the step catalysed by PTGES [PMID 1907252, 10922363, 11847219, 14511332]; PTGIS [PMID 1380156, 1907252, 2120373, 2491846, 4514999, 7947975 and 4 more]; PTGS2 [PMID 1380156, 4514999, 4521806, 4776443, 7947975, 9139685 and 9 more]; TBXAS1 [PMID 945611, 1380156, 1907252, 4514999, 7925341, 7947975 and 4 more].
- PTGS2 catalyses a step that precedes the step catalysed by PTGES [PMID 1907252, 10922363, 11847219, 14511332, 16373578]; PTGIS [PMID 1380156, 1907252, 2120373, 2491846, 4514999, 7947975 and 5 more]; PTGS1 [PMID 1380156, 4514999, 4521806, 4776443, 7947975, 9139685]; TBXAS1 [PMID 945611, 1380156, 4514999, 7925341, 7947975, 9139685 and 4 more].
- 5-HPETE is consumed under control of ALOX5, GPX1.
- Each of Lecithin, PC(14:0/20:4(5Z,8Z,11Z,14Z)), 1-myristoyl-sn-glycero-3-phosphocholine is consumed under control of PLA2G4B.
- 11,12-EET is consumed under control of EPHX2.
- dioxygen is consumed under control of CYP2U1, CYP4A11, CYP4F8.
- prostaglandin E2 is consumed under control of CBR1 [PMID 7005231, 18493841].
- prostaglandin H2 is consumed under control of PRXL2B [PMID 18006499, 20950588]; PTGDS [PMID 20667974]; PTGES [PMID 10922363, 12835322, 18682561]; PTGIS [PMID 15115769, 17641676]; TBXAS1 [PMID 7925341, 11297515, 11465543, 18264100].
- prostaglandin D2 is consumed under control of AKR1C3 [PMID 3862115, 15047184, 19010312, 19997560, 20036328].
- 15(S)-HPETE is consumed under control of CYP2C8; GPX1 [PMID 2501828].
- leukotriene B4 is consumed under control of CYP4F2 [PMID 9539102, 9799565].
- leukotriene A4 is consumed under control of LTA4H [PMID 2995393, 6490615]; LTC4S [PMID 7937884, 8052639].
- arachidonic acid is consumed under control of ALOX12B [PMID 30258081]; ALOX12 [PMID 17027136]; ALOX15B, CYP2E1, CYP2J2, CYP2U1, CYP4F8, PLA2G4B; ALOX15 [PMID 8305483, 23872364]; ALOX5 [PMID 18295198, 18951527, 30258081]; CYP2B6, CYP2C8 [PMID 12675279]; CYP4A11, CYP4F3 [PMID 30259074]; PTGS1 [PMID 9266823, 10718109, 12538810, 12545150, 16141368, 20933508]; PTGS2 [PMID 8621535, 9266823, 10718109, 12538810, 18297109, 21857970 and 1 more].
- glutathione is consumed under control of GPX1 [PMID 10833429, 10919671, 12398934, 12829378, 23152058, 25047527]; LTC4S.
- leukotriene C4 is consumed under control of GGT1 [PMID 6122208, 21447318].
- prostaglandin G2 is consumed under control of PTGS1, PTGS2 [PMID 1380156, 4514999, 7947975, 9139685].
- Each of 11H-14,15-EETA, 15H-11,12-EETA is consumed under control of CYP2C8.
- Each of 14,15-EET, 5,6-EET, 8,9-EET is consumed under control of EPHX2 [PMID 12468260, 15096040].
- 5-HPETE is used to produce 5(S)-HETE, glutathione disulfide, leukotriene A4.
- Each of Lecithin, PC(14:0/20:4(5Z,8Z,11Z,14Z)) is used to produce 1-myristoyl-sn-glycero-3-phosphocholine, arachidonic acid.
- 11,12-EET is used to produce (5Z,8Z,14Z)-11,12-dihydroxyicosatrienoic acid.
- dioxygen is used to produce 20-HETE, water.
- prostaglandin E2 is used to produce prostaglandin F2alpha [PMID 7005231, 18493841]; prostaglandin A2 [PMID 2717650, 5903721].
- prostaglandin I2 is used to produce 6-oxoprostaglandin F1alpha [PMID 15115769].
- prostaglandin H2 is used to produce prostaglandin E2 [PMID 10922363, 12835322, 18682561]; prostaglandin I2 [PMID 15115769, 17641676]; prostaglandin F2alpha [PMID 10622721, 14979715, 16475787, 18006499, 20950588]; prostaglandin D2 [PMID 11672424, 12627223, 20667974]; thromboxane A2 [PMID 7925341, 11465543].
- prostaglandin D2 is used to produce prostaglandin J2 [PMID 11907120]; 11-epi-prostaglandin F2alpha [PMID 3862115, 15047184].
- 12(S)-HPETE is used to produce 12(S)-HETE [PMID 6816802, 8428933, 11115402]; 12-oxo-ETE.
- thromboxane A2 is used to produce thromboxane B2 [PMID 1059088, 11297515].
- 15(S)-HPETE is used to produce 15(S)-HETE [PMID 2501828]; 11H-14,15-EETA, 15H-11,12-EETA, 5,6-Ep-15S-HETE, glutathione disulfide.
- 20-hydroxy-leukotriene B4 is used to produce 20-hydroxy-20-oxoleukotriene B4.
- leukotriene B4 is used to produce 20-hydroxy-leukotriene B4 [PMID 9539102, 9799565]; 12-dehydro-leukotriene B4 [PMID 8394361, 8576264, 9461497].
- leukotriene A4 is used to produce leukotriene B4 [PMID 2995393, 6490615]; leukotriene C4 [PMID 7937884, 8052639].
- arachidonic acid is used to produce 11,12-EET, 12(R)-HPETE, 12(S)-HPETE, 14,15-EET, 15(S)-HPETE, 16(R)-HETE, 19(S)-HETE, 20-HETE, 5,6-EET, 5-HPETE, 8(S)-HPETE, 8,9-EET, 8beta-prostane, Lecithin, PC(14:0/20:4(5Z,8Z,11Z,14Z)), prostaglandin G2, water.
- glutathione is used to produce 15(S)-HETE, 5(S)-HETE, glutathione disulfide, leukotriene C4.
- leukotriene C4 is used to produce L-glutamic acid; leukotriene D4 [PMID 6122208, 21447318].
- prostaglandin J2 is used to produce 13,14-dihydro-Delta(12)-prostaglandin J2 [PMID 11907120].
- prostaglandin C2 is used to produce prostaglandin B2 [PMID 234423, 11301410].
- prostaglandin G2 is used to produce prostaglandin H2 [PMID 1380156, 4514999, 7947975, 9139685].
- prostaglandin A2 is used to produce prostaglandin C2 [PMID 234423, 11301410].
- 13,14-dihydro-Delta(12)-prostaglandin J2 is used to produce 15-deoxy-Delta(12,14)-prostaglandin J2 [PMID 11907120].
- 6-oxoprostaglandin F1alpha is used to produce 6-oxoprostaglandin E1.
- 5(S)-HETE is used to produce 5-oxo-ETE [PMID 1326548].
- thromboxane B2 is used to produce 11-dehydro-thromboxane B2 [PMID 3461463, 3823488, 8200461].
- 8beta-prostane is used to produce 2,3-dinor-8-epi-prostaglandin F1alpha, 2,3-dinor-8-epi-prostaglandin F2alpha.
- 11H-14,15-EETA is used to produce 11,14,15-trihydroxy-(5Z,8Z,12E)-icosatrienoic acid.
- 12(R)-HPETE is used to produce 12(R)-HETE [PMID 6816802, 8428933, 11115402].
- 14,15-EET is used to produce (5Z,8Z,11Z)-14,15-dihydroxyicosatrienoic acid [PMID 12468260, 15096040].
- 15H-11,12-EETA is used to produce 11,12,15-THETA.
- 5,6-EET is used to produce 5,6-DHET [PMID 12468260, 15096040].
- 8(S)-HPETE is used to produce 8(S)-HETE.
- 8,9-EET is used to produce (5Z,11Z,14Z)-8,9-dihydroxyicosatrienoic acid [PMID 12468260, 15096040].
- 5,6-Ep-15S-HETE is used to produce leukotriene A4.
- 1-myristoyl-sn-glycero-3-phosphocholine is used to produce Lecithin, PC(14:0/20:4(5Z,8Z,11Z,14Z)).
- AKR1C3 controls production of 11-epi-prostaglandin F2alpha [PMID 3862115, 15047184].
- ALOX12 controls production of 12(S)-HPETE [PMID 2217179, 2318885, 2377602, 8334154].
- ALOX12B controls production of 12(R)-HPETE [PMID 9618483].
- ALOX15 controls production of 15(S)-HPETE [PMID 1662607, 8334154, 11839751, 17662651, 18570379].
- ALOX15B controls production of 8(S)-HPETE.
- ALOX5 controls production of 5-HPETE; leukotriene A4 [PMID 3006030, 3118366, 3164719].
- CBR1 controls production of prostaglandin F2alpha [PMID 7005231, 18493841].
- CYP2B6 controls production of 11,12-EET [PMID 8651708]; 14,15-EET, 5,6-EET, 8,9-EET [PMID 8631948, 8651708, 8913342, 11451964].
- CYP2C8 controls production of 11,12,15-THETA, 11,14,15-trihydroxy-(5Z,8Z,12E)-icosatrienoic acid, 11H-14,15-EETA, 15H-11,12-EETA, 16(R)-HETE.
- Each of CYP2E1, CYP2J2 controls production of 19(S)-HETE.
- CYP2U1 controls production of 19(S)-HETE, water; 20-HETE [PMID 9618440, 12432928, 14660610, 15258110, 15611369].
- CYP4A11 controls production of water; 20-HETE [PMID 9618440, 12432928, 14660610, 15258110, 15611369, 30259074].
- CYP4F2 controls production of 20-hydroxy-leukotriene B4 [PMID 9539102, 9799565].
- CYP4F3 controls production of 20-HETE [PMID 30259074].
- CYP4F8 controls production of 20-HETE, water.
- EPHX2 controls production of (5Z,11Z,14Z)-8,9-dihydroxyicosatrienoic acid, (5Z,8Z,11Z)-14,15-dihydroxyicosatrienoic acid, (5Z,8Z,14Z)-11,12-dihydroxyicosatrienoic acid, 5,6-DHET [PMID 12468260, 15096040].
- GGT1 controls production of L-glutamic acid; leukotriene D4 [PMID 6122208, 21447318].
- GPX1 controls production of 15(S)-HETE [PMID 2501828]; glutathione disulfide; 5(S)-HETE [PMID 6816802, 8428933, 10549853, 11115402].
- LTA4H controls production of leukotriene B4 [PMID 2827578, 2995393, 6490615, 17371808, 20840853].
- LTC4S controls production of leukotriene C4 [PMID 7937884, 8052639, 10666225].
- PLA2G4B controls production of 1-myristoyl-sn-glycero-3-phosphocholine, Lecithin, PC(14:0/20:4(5Z,8Z,11Z,14Z)), arachidonic acid.
- PRXL2B controls production of prostaglandin F2alpha [PMID 18006499, 20950588].
- PTGDS controls production of prostaglandin D2 [PMID 20667974].
- PTGES controls production of prostaglandin E2 [PMID 10922363, 12835322, 17369862, 18682561, 19428335, 20042640].
- PTGIS controls production of prostaglandin I2 [PMID 15115769, 17641676].
- Each of PTGS1, PTGS2 controls production of prostaglandin H2 [PMID 1380156, 4514999, 7947975, 9139685]; prostaglandin G2 [PMID 4521806, 4776443].
- TBXAS1 controls production of thromboxane A2 [PMID 7925341, 11465543].
- Each of 5-HPETE, 15(S)-HPETE, leukotriene A4 reacts with glutathione.
- dioxygen reacts with arachidonic acid.
- arachidonic acid reacts with 1-myristoyl-sn-glycero-3-phosphocholine.

Genes (29): AKR1C3, ALOX12, ALOX12B, ALOX15, ALOX15B, ALOX5, CBR1, CYP2B6, CYP2C8, CYP2E1, CYP2J2, CYP2U1, CYP4A11, CYP4F2, CYP4F3, CYP4F8, EPHX2, GGT1, GPX1, LTA4H, LTC4S, PLA2G4B, PRXL2B, PTGDS, PTGES, PTGIS, PTGS1, PTGS2, TBXAS1
Small molecules (65): (5Z,11Z,14Z)-8,9-dihydroxyicosatrienoic acid; (5Z,8Z,11Z)-14,15-dihydroxyicosatrienoic acid; (5Z,8Z,14Z)-11,12-dihydroxyicosatrienoic acid; 1-myristoyl-sn-glycero-3-phosphocholine; 11,12,15-THETA; 11,12-EET; 11,14,15-trihydroxy-(5Z,8Z,12E)-icosatrienoic acid; 11-dehydro-thromboxane B2; 11-epi-prostaglandin F2alpha; 11H-14,15-EETA; 12(R)-HETE; 12(R)-HPETE; 12(S)-HETE; 12(S)-HPETE; 12-dehydro-leukotriene B4; 12-oxo-ETE; 13,14-dihydro-Delta(12)-prostaglandin J2; 14,15-EET; 15(S)-HETE; 15(S)-HPETE; 15-deoxy-Delta(12,14)-prostaglandin J2; 15H-11,12-EETA; 16(R)-HETE; 19(S)-HETE; 2,3-dinor-8-epi-prostaglandin F1alpha; 2,3-dinor-8-epi-prostaglandin F2alpha; 20-HETE; 20-hydroxy-20-oxoleukotriene B4; 20-hydroxy-leukotriene B4; 5(S)-HETE; 5,6-DHET; 5,6-EET; 5,6-Ep-15S-HETE; 5-HPETE; 5-oxo-ETE; 6-oxoprostaglandin E1; 6-oxoprostaglandin F1alpha; 8(S)-HETE; 8(S)-HPETE; 8,9-EET; 8beta-prostane; L-glutamic acid; Lecithin; PC(14:0/20:4(5Z,8Z,11Z,14Z)); arachidonic acid; dioxygen; glutathione; glutathione disulfide; leukotriene A4; leukotriene B4; leukotriene C4; leukotriene D4; prostaglandin A2; prostaglandin B2; prostaglandin C2; prostaglandin D2; prostaglandin E2; prostaglandin F2alpha; prostaglandin G2; prostaglandin H2; prostaglandin I2; prostaglandin J2; thromboxane A2; thromboxane B2; water

Pathway: Mefenamic Acid Action Pathway